2-Methylbutanoyl-CoA
KEGG compound C01033
Also called: 2-Methylbutyryl-CoA

Properties:
* Formula: C26H44N7O17P3S
* Exact mass: 851.1727
* Mol weight: 851.65

Reactions:
* 2-Methylbutanoyl-CoA + Electron-transferring flavoprotein <=> 2-Methylbut-2-enoyl-CoA + Reduced electron-transferring flavoprotein + H+ (R03169, EC 1.3.8.5)
* 2-Methylbutanoyl-CoA + 5 Methylmalonyl-CoA + 7 Malonyl-CoA + 9 NADPH + 9 H+ <=> 6,8a-Seco-6,8a-deoxy-5-oxoavermectin ''2a'' aglycone + 12 CO2 + 13 CoA + 5 H2O + 9 NADP+ (R06480)
* 2-Methylbutanoyl-CoA + 5 Methylmalonyl-CoA + 7 Malonyl-CoA + 9 NADPH + 9 H+ <=> 6,8a-Seco-6,8a-deoxy-5-oxoavermectin ''1a'' aglycone + 12 CO2 + 13 CoA + 6 H2O + 9 NADP+ (R06481)

Pathways:
* Biosynthesis of 12-, 14- and 16-membered macrolides (map00522)
* Metabolic pathways (map01100)
* Biosynthesis of secondary metabolites (map01110)

Modules:
* Avermectin biosynthesis, 2-methylbutanoyl-CoA/isobutyryl-CoA => 6,8a-Seco-6,8a-deoxy-5-oxoavermectin 1a/1b aglycone => avermectin A1a/B1a/A1b/B1b (M00777)

Classification:
* Lipids > FA  Fatty acyls > FA07 Fatty esters > FA0705 Fatty acyl CoAs

Cross-references:
* PubChem: 4276
* ChEBI: 15477
* LIPIDMAPS: LMFA07050190
* NIKKAJI: J1.204.889K
